Type: synthetic organic

Targets:
1. protein arginine methyltransferase 5 [PRMT5] (inhibitor, inhibition; pIC50 7.9; human; PMID 35041419)
2. protein arginine methyltransferase 5 [PRMT5] (inhibitor, inhibition; pKd 9.9; human; PMID 35041419)

Ligand: navlimetostat